Text mining of the figure suggests these Drosophila melanogaster genes: Adgf-A, spi, Sox21a, hh, Pvf1, hi, Low, Fst

Caption: Schematics representing different tissues using varied forms of cellular communication within a lineage hierarchy (solid arrows indicate cell lineages; dotted arrows represent signaling between different cells). A, In the fly hematopoietic organ, high levels of extracellular adenosine cause hematopoietic progenitor cell replication by enhancing PKA activity in the progenitor cells. Conversely, PKA activity is directly inhibited in progenitor cells by a niche cell-derived paracrine hedgehog signal that causes progenitors to remain quiescent. Remarkably, niche cells also send Pvf1 ligands to daughter cells and activate the STAT signaling pathway in these daughters which in turn positively regulates their expression of Adenosine deaminase growth factor-A. Daughter cells then secrete this enzyme which acts to decrease extracellular adenosine levels, again resulting in progenitor cell quiescence. Thus, differentiated cells negatively regulate progenitor cell replication directly, and also act as a conduit for a niche-derived signal that further inhibits progenitor cell replication. B, In the Drosophila midgut, control of mitogen expression by the Sox21a transcription factor in enteroblasts regulates the proliferation of intestinal stem cells (ISCs) through a negative feedback mechanism. Interestingly, the negative feedback signal, Spi1, is de-repressed during regeneration to allow increased ISC replication. C, In the airway epithelium, SMAD activity in basal cells is inhibited by basal cell-derived follistatin (FST), thereby promoting basal cell replication in an autocrine fashion. However, follistatin is downregulated following injury, which in turn activates SMAD signaling to initiate stem cell differentiation. Daughter cells, in contrast, send a positive feedback BMP signal that activates SMAD signaling in stem cells to inhibit basal cell replication when daughters accumulate. D, The airway epithelium employs feedforward signaling in which a tonic feedforward Notch ligand signal, originating in airway epithelial basal stem cells, activates steady state notch signaling in the daughter luminal cells to tonically maintain secretory daughter cells identity and stability.
Paper: Regulatory circuits and bi-directional signaling between stem cells and their progeny. Purushothama Rao Tata, et al. Cell Stem Cell. ;19(6):686-689. PMC5677519, Figure 2
Pathway figure: Schematics representing different tissues using varied forms of cellular communication within a lineage hierarchy (solid arrows indicate cell lineages; dotted arrows represent signaling between different cells)
